Regulator: MMP11
Type: protein
Organism: Homo sapiens
Identifier: P24347
Protein name: Stromelysin-3

Targets:
MMP11 up-regulates ECM_disassembly (phenotype) (indirect). PMID 17318226
MMP11 down-regulates ECM (stimulus) (indirect). PMID 17318226